GABRG3: pathway-derived functional interactions
Reactome functional interaction network. Organism: Homo sapiens.

- GABRG3 is functionally linked, without direction, to [same complex, shared input] ERBB4, NPTN, NRG2.
- GABRG3 is functionally linked, without direction, to [same complex] ARHGEF9, GABRA1, GABRA2, GABRA3, GABRA4, GABRA5, GABRA6, GABRB1, GABRB2, GABRB3, GABRQ.